Organism: Homo sapiens
Source: CancerGeneCensus, tissue type

Members (18):
ATF1, CDC73, EPAS1, ETV1, ETV4, FAM47C, FH, FLCN, GNAS, HGF, HMGA1, MED12, NR2F2, NTRK3, PPFIBP1, PRKAR1A, PTCH1, TFEB

Category: E;M